N-(9Z-octadecenoyl)-sn-glycero-3-phosphoethanolamine (cpd41374) in ModelSEED biochemistry

formula C23H45NO7P, charge -1; SMILES CCCCCCCC/C=C\CCCCCCCC(=O)NCCOP(=O)([O-])OC[C@H](O)CO; InChIKey VBNXVCGZJCGEKO-MZMPXXGTSA-M

Synonyms: (2R)-2,3-dihydroxypropyl 2-{[(9Z)-octadec-9-enoyl]amino}ethyl phosphate; 2,3-dihydroxypropyl 2-[[(Z)-octadec-9-enoyl]amino]ethyl hydrogen phosphate; sn-glycero-3-phospho-N-(oleoyl)ethanolamine; N-(9Z-octadecenoyl)-sn-glycero-3-phospho-ethanolamine(1-); glycerophospho-N-oleoyl ethanolamine

MetaCyc CPD-22240; ChEBI 85229

Formed in:
- H2O + N,1-di-(9Z-octadecenoyl)-sn-glycero-3-phosphoethanolamine => H+ + Oleate + N-(9Z-octadecenoyl)-sn-glycero-3-phosphoethanolamine (rxn52075)
Consumed in:
- H2O + N-(9Z-octadecenoyl)-sn-glycero-3-phosphoethanolamine <=> H+ + Glycerol-3-phosphate + Oleoylethanolamide (rxn52083)